PACSIN2: innate immunity interactions
Curated in InnateDB. Organism: Homo sapiens.

FASLG interacts with PACSIN2 (physical association). affinity chromatography technology, PMID 12023017; coimmunoprecipitation, epithelial cell, embryonic kidney cell line, PMID 24291222; pull down, PMID 16318909; anti bait coimmunoprecipitation, PMID 16318909; anti tag coimmunoprecipitation, PMID 16318909